Text mining of the figure suggests these Homo sapiens genes: LRP1, LRP6, LRP5, AKT1, SRC, CTNNB1, RHOA

Caption: The TG2-containing adhesive/signaling complexes on the cell surface. Solid black lines indicate TG2-mediated activation of cytoplasmic targets by transmembrane signaling receptors. Dotted black line marks binding of activated PKCα to the integrin cytoplasmic tails that causes their redistribution on the cell surface. Dashed gray lines outline the activation of syndecan-2 by intracellular PKCα and syndecan-2-mediated activation of ROCK that induces stress fiber and focal adhesion formation. Dashed black line marks the nuclear translocation of β-catenin that leads to its complex formation with Tcf/Lef and activation of gene transcription. Curved black line indicates the principal pathway of surface TG2 internalization. Dashed double black line depicts the unknown pathway of GPR56-induced Gαq activation that inhibits tumor cell growth and metastasis.
Paper: Cellular Functions of Tissue Transglutaminase. Maria V. Nurminskaya, et al. Int Rev Cell Mol Biol. ;294:1-97. PMC3746560, Figure 1.7
Pathway figure: TG2-containing adhesive/signaling complexes on the cell surface
